# (S)-Reticuline <=> (S)-Isoboldine
KEGG reaction R08460

Equation:
(S)-Reticuline <=> (S)-Isoboldine

Compounds:
  (S)-Reticuline (C02105, C19H23NO4)
  (S)-Isoboldine (C09541, C19H21NO4)

Substrate-product pairs:
  (S)-Reticuline / (S)-Isoboldine (RC02197)

Pathways:
  Isoquinoline alkaloid biosynthesis (map00950)

Comment:
  oxidoreduction
  incomplete reaction
